conserved hypothetical protein (PA4950); also called yjeS

Organism: Pseudomonas aeruginosa PAO1
Location: Cytoplasmic
General function: queuosine biosynthetic process, tRNA processing
Specific function: oxidoreductase activity, iron-sulfur cluster binding

Gene Ontology
Function: oxidoreductase activity; iron-sulfur cluster binding
Process: queuosine biosynthetic process; tRNA processing